CTP biosynthesis via de novo pathway in Salmonella heidelberg (strain SL476)

Class: Pyrimidine metabolism

Sub-pathway: CTP from UDP
Step 2 of 2: CTP synthase, gene pyrG (SeHA_C3150), UniProt B4TFZ2, EC 6.3.4.2
  UTP + L-glutamine + ATP + H2O = CTP + L-glutamate + ADP + phosphate + 2 H(+) [RHEA:26426]
  L-glutamine + H2O = L-glutamate + NH4(+) [RHEA:15889]
  UTP + NH4(+) + ATP = CTP + ADP + phosphate + 2 H(+) [RHEA:16597]
  Regulation: Allosterically activated by GTP, when glutamine is the substrate; GTP has no effect on the reaction when ammonia is the substrate. The allosteric effector GTP functions by stabilizing the protein conformation that binds the tetrahedral intermediate(s) formed during glutamine hydrolysis. Inhibited by the product CTP, via allosteric rather than competitive inhibition.
  Evidence for the pathway: by sequence model
